pyoverdine I biosynthesis (MetaCyc pathway; reactions matched in BKMS-react)

1. L-2,4-diaminobutanoate + 2-oxoglutarate = L-aspartate 4-semialdehyde + L-glutamate
   enzyme: diaminobutyrate-pyruvate transaminase (EC 2.6.1.46); diaminobutyrate-2-oxoglutarate transaminase (EC 2.6.1.76); diaminobutyrate decarboxylase (EC 4.1.1.86)
   note: Ectoine biosynthesis reaction step1, EctB; natural substrates
   ids: KEGG R06977; MetaCyc R101-RXN; SABIO-RK 7483; BRENDA BR29484
2. L-glutamate + L-tyrosine + L-2,4-diaminobutanoate + L-serine + L-arginine + N5-formyl-N5-hydroxy-L-ornithine + L-lysine + L-threonine + myristoyl-CoA + ATP = myristoylated ferribactin + coenzyme A + H2O + AMP + diphosphate + H+
   enzyme:  (EC 6.3.2)
   note: natural substrates
   ids: MetaCyc RXN-11126
3. glutamate-pyoverdine I + 2-oxoglutarate = 2-oxoglutarate-pyoverdine I + L-glutamate
   enzyme:  (EC 2.6.1)
   note: natural substrates
   ids: MetaCyc RXN-20774
4. L-ornithine + NADPH + H+ + O2 = N5-hydroxy-L-ornithine + NADP+ + H2O
   enzyme: L-ornithine N5-monooxygenase (NADPH) (EC 1.14.13.195); L-ornithine N5-monooxygenase [NAD(P)H] (EC 1.14.13.196)
   note: natural substrates
   ids: MetaCyc RXN-11128,RXN-13783; BRENDA BR49228
5. N5-hydroxy-L-ornithine + N10-formyltetrahydrofolate = N5-formyl-N5-hydroxy-L-ornithine + tetrahydrofolate
   enzyme: no enzyme assigned
   note: natural substrates
   ids: MetaCyc RXN-11127
6. ferribactin + dioxygen + H+ = dihydropyoverdine I + H2O
   enzyme:  (EC 1.14.18)
   note: natural substrates
   ids: MetaCyc RXN-11129
7. glutamate-pyoverdine I + dioxygen = succinamide-pyoverdine I + CO2 + H2O
   enzyme: no enzyme assigned
   note: natural substrates
   ids: MetaCyc RXN-20772
8. dihydropyoverdine I + oxidized electron carrier = glutamate-pyoverdine I + reduced two electron carrier
   enzyme: no enzyme assigned
   note: natural substrates, generic
   ids: MetaCyc RXN-20771
9. myristoylated ferribactin + H2O = ferribactin + tetradecanoate
   enzyme:  (EC 3.5.1)
   note: natural substrates
   ids: MetaCyc RXN-16727
10. myristoylated ferribactin + ATP + H2O = myristoylated ferribactin + ADP + phosphate + H+
   enzyme:  (EC 7.4.2)
   note: natural substrates
   ids: MetaCyc TRANS-RXN-389
11. succinamide-pyoverdine I + H2O = succinate-pyoverdine I + ammonium
   enzyme: no enzyme assigned
   note: natural substrates
   ids: MetaCyc RXN-20773
Gene names in square brackets are Swiss-Prot proteins with that EC number.